Reaction: H2O + Dabcyl-KTSAVLQSGFRKME-Edans <-> Dabcyl-KTSAVLQ + SGFRKME-Edans (SABIO-RK) (part 3 of 3)

SARS coronavirus: SARS coronavirus main proteinase (EC 3.4.22.69), rep (P0C6X7), 1a (P0C6U8). Source: Development of potent dipeptide-type SARS-CoV 3CL protease inhibitors with novel P3 scaffolds: design, synthesis, biological evaluation, and docking studies (PMID 23994330).
  - H2O + Dabcyl-KTSAVLQSGFRKME-Edans => Dabcyl-KTSAVLQ + SGFRKME-Edans; inhibited by N-((S)-1-(((S)-1-(Benzo[d]thiazol-2-yl)-1-oxo-3-((S)-2-oxopyrrolidin-3-yl)propan-2-yl)amino)-4-methyl-1-oxopentan-2-yl)-1H-pyrrole-2-carboxamide; rate law Inhibition; recombinant; pH 7.4, 25 °C; concentration(N-((S)-1-(((S)-1-(Benzo[d]thiazol-2-yl)-1-oxo-3-((S)-2-oxopyrrolidin-3-yl)propan-2-yl)amino)-4-methyl-1-oxopentan-2-yl)-1H-pyrrole-2-carboxamide) 0 to 0.0002 M, concentration(unknown compound) 1e-07 M, concentration(Dabcyl-KTSAVLQSGFRKME-Edans) 1e-05 M, Ki(N-((S)-1-(((S)-1-(Benzo[d]thiazol-2-yl)-1-oxo-3-((S)-2-oxopyrrolidin-3-yl)propan-2-yl)amino)-4-methyl-1-oxopentan-2-yl)-1H-pyrrole-2-carboxamide) 1.7e-06 M
  - H2O + Dabcyl-KTSAVLQSGFRKME-Edans => Dabcyl-KTSAVLQ + SGFRKME-Edans; inhibited by N-((S)-1-(((S)-1-(Benzo[d]thiazol-2-yl)-1-oxo-3-((S)-2-oxopyrrolidin-3-yl)propan-2-yl)amino)-4-methyl-1-oxopentan-2-yl)-1H-indole-2-carboxamide; rate law Inhibition; recombinant; pH 7.4, 25 °C; Ki(N-((S)-1-(((S)-1-(Benzo[d]thiazol-2-yl)-1-oxo-3-((S)-2-oxopyrrolidin-3-yl)propan-2-yl)amino)-4-methyl-1-oxopentan-2-yl)-1H-indole-2-carboxamide) 6.5e-08 M, concentration(N-((S)-1-(((S)-1-(Benzo[d]thiazol-2-yl)-1-oxo-3-((S)-2-oxopyrrolidin-3-yl)propan-2-yl)amino)-4-methyl-1-oxopentan-2-yl)-1H-indole-2-carboxamide) 0 to 0.0002 M, concentration(unknown compound) 1e-07 M, concentration(Dabcyl-KTSAVLQSGFRKME-Edans) 1e-05 M
  - Dabcyl-KTSAVLQSGFRKME-Edans + H2O => Dabcyl-KTSAVLQ + SGFRKME-Edans; inhibited by N-((S)-1-(((S)-1-(Benzo[d]thiazol-2-yl)-1-oxo-3-((S)-2-oxopyrrolidin-3-yl)propan-2-yl)amino)-4-methyl-1-oxopentan-2-yl)-6-methoxy-1H-indole-2-carboxamide; rate law Inhibition; recombinant; pH 7.4, 25 °C; concentration(Dabcyl-KTSAVLQSGFRKME-Edans) 1e-05 M, Ki(N-((S)-1-(((S)-1-(Benzo[d]thiazol-2-yl)-1-oxo-3-((S)-2-oxopyrrolidin-3-yl)propan-2-yl)amino)-4-methyl-1-oxopentan-2-yl)-6-methoxy-1H-indole-2-carboxamide) 3.3e-07 M, concentration(unknown compound) 1e-07 M, concentration(N-((S)-1-(((S)-1-(Benzo[d]thiazol-2-yl)-1-oxo-3-((S)-2-oxopyrrolidin-3-yl)propan-2-yl)amino)-4-methyl-1-oxopentan-2-yl)-6-methoxy-1H-indole-2-carboxamide) 0 to 0.0002 M
  - H2O + Dabcyl-KTSAVLQSGFRKME-Edans => SGFRKME-Edans + Dabcyl-KTSAVLQ; inhibited by N-((S)-1-(((S)-1-(Benzo[d]thiazol-2-yl)-1-oxo-3-((S)-2-oxopyrrolidin-3-yl)propan-2-yl)amino)-4-methyl-1-oxopentan-2-yl)-5-methoxy-3-methyl-1H-indole-2-carboxamide; rate law Inhibition; recombinant; pH 7.4, 25 °C; concentration(N-((S)-1-(((S)-1-(Benzo[d]thiazol-2-yl)-1-oxo-3-((S)-2-oxopyrrolidin-3-yl)propan-2-yl)amino)-4-methyl-1-oxopentan-2-yl)-5-methoxy-3-methyl-1H-indole-2-carboxamide) 0 to 0.0002 M, concentration(Dabcyl-KTSAVLQSGFRKME-Edans) 1e-05 M, concentration(unknown compound) 1e-07 M, Ki(N-((S)-1-(((S)-1-(Benzo[d]thiazol-2-yl)-1-oxo-3-((S)-2-oxopyrrolidin-3-yl)propan-2-yl)amino)-4-methyl-1-oxopentan-2-yl)-5-methoxy-3-methyl-1H-indole-2-carboxamide) 6.7e-06 M
  - H2O + Dabcyl-KTSAVLQSGFRKME-Edans => Dabcyl-KTSAVLQ + SGFRKME-Edans; inhibited by N-((S)-1-(((S)-1-(Benzo[d]thiazol-2-yl)-1-oxo-3-((S)-2-oxopyrrolidin-3-yl)propan-2-yl)amino)-4-methyl-1-oxopentan-2-yl)-1H-benzo[d]imidazole-2-carboxamide; rate law Inhibition; recombinant; pH 7.4, 25 °C; concentration(unknown compound) 1e-07 M, Ki(N-((S)-1-(((S)-1-(Benzo[d]thiazol-2-yl)-1-oxo-3-((S)-2-oxopyrrolidin-3-yl)propan-2-yl)amino)-4-methyl-1-oxopentan-2-yl)-1H-benzo[d]imidazole-2-carboxamide) 2.2e-08 M, concentration(Dabcyl-KTSAVLQSGFRKME-Edans) 1e-05 M, concentration(N-((S)-1-(((S)-1-(Benzo[d]thiazol-2-yl)-1-oxo-3-((S)-2-oxopyrrolidin-3-yl)propan-2-yl)amino)-4-methyl-1-oxopentan-2-yl)-1H-benzo[d]imidazole-2-carboxamide) 0 to 0.0002 M
  - Dabcyl-KTSAVLQSGFRKME-Edans + H2O => SGFRKME-Edans + Dabcyl-KTSAVLQ; inhibited by N-((S)-1-(((S)-1-(Benzo[d]thiazol-2-yl)-1-oxo-3-((S)-2-oxopyrrolidin-3-yl)propan-2-yl)amino)-4-methyl-1-oxopentan-2-yl)benzo[d]thiazole-2-carboxamide; rate law Inhibition; recombinant; pH 7.4, 25 °C; concentration(Dabcyl-KTSAVLQSGFRKME-Edans) 1e-05 M, concentration(N-((S)-1-(((S)-1-(Benzo[d]thiazol-2-yl)-1-oxo-3-((S)-2-oxopyrrolidin-3-yl)propan-2-yl)amino)-4-methyl-1-oxopentan-2-yl)benzo[d]thiazole-2-carboxamide) 0 to 0.0002 M, Ki(N-((S)-1-(((S)-1-(Benzo[d]thiazol-2-yl)-1-oxo-3-((S)-2-oxopyrrolidin-3-yl)propan-2-yl)amino)-4-methyl-1-oxopentan-2-yl)benzo[d]thiazole-2-carboxamide) 8e-07 M, concentration(unknown compound) 1e-07 M
  - H2O + Dabcyl-KTSAVLQSGFRKME-Edans => SGFRKME-Edans + Dabcyl-KTSAVLQ; inhibited by N-((S)-1-(((S)-1-(Benzo[d]thiazol-2-yl)-1-oxo-3-((S)-2-oxopyrrolidin-3-yl)propan-2-yl)amino)-4-methyl-1-oxopentan-2-yl)indoline-2-carboxamide; rate law Inhibition; recombinant; pH 7.4, 25 °C; concentration(unknown compound) 1e-07 M, Ki(N-((S)-1-(((S)-1-(Benzo[d]thiazol-2-yl)-1-oxo-3-((S)-2-oxopyrrolidin-3-yl)propan-2-yl)amino)-4-methyl-1-oxopentan-2-yl)indoline-2-carboxamide) 1.2e-07 M, concentration(N-((S)-1-(((S)-1-(Benzo[d]thiazol-2-yl)-1-oxo-3-((S)-2-oxopyrrolidin-3-yl)propan-2-yl)amino)-4-methyl-1-oxopentan-2-yl)indoline-2-carboxamide) 0 to 0.0002 M, concentration(Dabcyl-KTSAVLQSGFRKME-Edans) 1e-05 M
  - Dabcyl-KTSAVLQSGFRKME-Edans + H2O => Dabcyl-KTSAVLQ + SGFRKME-Edans; inhibited by N-((S)-1-(((S)-1-(Benzo[d]thiazol-2-yl)-1-oxo-3-((S)-2-oxopyrrolidin-3-yl)propan-2-yl)amino)-4-methyl-1-oxopentan-2-yl)benzofuran-2-carboxamide; rate law Inhibition; recombinant; pH 7.4, 25 °C; concentration(N-((S)-1-(((S)-1-(Benzo[d]thiazol-2-yl)-1-oxo-3-((S)-2-oxopyrrolidin-3-yl)propan-2-yl)amino)-4-methyl-1-oxopentan-2-yl)benzofuran-2-carboxamide) 0 to 0.0002 M, concentration(unknown compound) 1e-07 M, concentration(Dabcyl-KTSAVLQSGFRKME-Edans) 1e-05 M, Ki(N-((S)-1-(((S)-1-(Benzo[d]thiazol-2-yl)-1-oxo-3-((S)-2-oxopyrrolidin-3-yl)propan-2-yl)amino)-4-methyl-1-oxopentan-2-yl)benzofuran-2-carboxamide) 1.4e-05 M
  - H2O + Dabcyl-KTSAVLQSGFRKME-Edans => Dabcyl-KTSAVLQ + SGFRKME-Edans; inhibited by N-((S)-1-(((S)-1-(Benzo[d]thiazol-2-yl)-1-oxo-3-((S)-2-oxopyrrolidin-3-yl)propan-2-yl)amino)-4-methyl-1-oxopentan-2-yl)-1H-indole-3-carboxamide; rate law Inhibition; recombinant; pH 7.4, 25 °C; concentration(Dabcyl-KTSAVLQSGFRKME-Edans) 1e-05 M, Ki(N-((S)-1-(((S)-1-(Benzo[d]thiazol-2-yl)-1-oxo-3-((S)-2-oxopyrrolidin-3-yl)propan-2-yl)amino)-4-methyl-1-oxopentan-2-yl)-1H-indole-3-carboxamide) 6.8e-07 M, concentration(unknown compound) 1e-07 M, concentration(N-((S)-1-(((S)-1-(Benzo[d]thiazol-2-yl)-1-oxo-3-((S)-2-oxopyrrolidin-3-yl)propan-2-yl)amino)-4-methyl-1-oxopentan-2-yl)-1H-indole-3-carboxamide) 0 to 0.0002 M
SARS coronavirus: SARS coronavirus main proteinase (EC 3.4.22.69), rep (P0C6X7), 1a (P0C6U8). Source: Identification of novel drug scaffolds for inhibition of SARS-CoV 3-Chymotrypsin-like protease using virtual and high-throughput screenings. Version 2 (PMID 24332657).
  - Dabcyl-KTSAVLQSGFRKME-Edans + H2O => Dabcyl-KTSAVLQ + SGFRKME-Edans; rate law Michaelis-Menten; recombinant; pH 7.5, 22 °C; Km(Dabcyl-KTSAVLQSGFRKME-Edans) 2.38e-05 ± 1.2e-06 M, concentration(Dabcyl-KTSAVLQSGFRKME-Edans) 0 to 0.0001 M, kcat/Km(Dabcyl-KTSAVLQSGFRKME-Edans) 1.755e+04 M^-1 s^-1, concentration(unknown compound) 1e-07 M, kcat 0.48 ± 0.3 s^-1
SARS coronavirus: SARS coronavirus main proteinase (EC 3.4.22.69), rep (P0C6X7), 1a (P0C6U8). Source: α-Ketoamides as Broad- Spectrum Inhibitors of Coronavirus and Enterovirus Replication: Structure-Based Design, Synthesis, and Activity Assessment (PMID 32045235).
  - Dabcyl-KTSAVLQSGFRKME-Edans + H2O => SGFRKME-Edans + Dabcyl-KTSAVLQ; inhibited by (S)-N-Benzyl-3-((S)-2-cinnamamido-3-phenylpropanamido)-2-oxo-4-((S)-2-oxopyrrolidin-3-yl)butanamide
  - Dabcyl-KTSAVLQSGFRKME-Edans + H2O => SGFRKME-Edans + Dabcyl-KTSAVLQ; inhibited by (3S)-N-Benzyl-3-[[(2S)-3-cyclohexyl-2-[[(E)-3-phenylprop-2-enoyl]amino]propanoyl]amino]-2-oxo-4-[(3S)-2-oxopyrrolidin-3-yl]butanamide
  - Dabcyl-KTSAVLQSGFRKME-Edans + H2O => SGFRKME-Edans + Dabcyl-KTSAVLQ; inhibited by (S)-N-Benzyl-3-((S)-2-cinnamamido-3-cyclobutylpropanamido)-2-oxo-4-((S)-2-oxopyrrolidin-3-yl)butanamide
  - H2O + Dabcyl-KTSAVLQSGFRKME-Edans => SGFRKME-Edans + Dabcyl-KTSAVLQ; inhibited by (S)-N-Benzyl-3-((S)-2-cinnamamido-3-cyclopentylpropanamido)-2-oxo-4-((S)-2-oxopyrrolidin-3-yl)butanamide
  - H2O + Dabcyl-KTSAVLQSGFRKME-Edans => SGFRKME-Edans + Dabcyl-KTSAVLQ; inhibited by Methyl 2-((S)-3-((S)-2-cinnamamido-3-phenylpropanamido)-2-oxo-4-((S)-2-oxopyrrolidin-3-yl)butanamido)acetate
  - Dabcyl-KTSAVLQSGFRKME-Edans + H2O => SGFRKME-Edans + Dabcyl-KTSAVLQ; inhibited by (S)-N-Benzyl-2-oxo-4-((S)-2-oxopyrrolidin-3-yl)-3-((S)-3-phenyl-2-(3-phenylpropanamido)propanamido)butanamide
  - Dabcyl-KTSAVLQSGFRKME-Edans + H2O => SGFRKME-Edans + Dabcyl-KTSAVLQ; inhibited by N-((S)-1-(((S)-4-(Benzylamino)-3,4-dioxo-1-((S)-2-oxopyrrolidin-3-yl)butan-2-yl)amino)-1-oxo-3-phenylpropan-2-yl)-2,3-dihydrobenzo[b][1,4]dioxine-5-carboxamide
SARS coronavirus: SARS coronavirus main proteinase (EC 3.4.22.69), rep (P0C6X7), 1a (P0C6U8), 1a (P0C6U8), rep (P0C6X7). Source: Structure-based design and synthesis of highly potent SARS-CoV 3CL protease inhibitors (PMID 17722121).
  - Dabcyl-KTSAVLQSGFRKME-Edans + H2O => Dabcyl-KTSAVLQ + SGFRKME-Edans; inhibited by Benzyl [(7S,8R,9R,10S)-8,9-dihydroxy-7,10-bis(1H-indol-3-ylmethyl)-1,16-dimethyl-4,13-bis(1-methylethyl)-2,5,12,15,18-pentaoxo-20-phenyl-19-oxa-3,6,11,14,17-pentaazaicos-1-yl]carbamate; rate law Competitive inhibition; recombinant; 25 °C; concentration(Dabcyl-KTSAVLQSGFRKME-Edans) 8e-06 to 4e-05 M, Ki(Benzyl [(7S,8R,9R,10S)-8,9-dihydroxy-7,10-bis(1H-indol-3-ylmethyl)-1,16-dimethyl-4,13-bis(1-methylethyl)-2,5,12,15,18-pentaoxo-20-phenyl-19-oxa-3,6,11,14,17-pentaazaicos-1-yl]carbamate) 7.3e-08 ± 8e-09 M, concentration(unknown compound) 5e-08 M
  - H2O + Dabcyl-KTSAVLQSGFRKME-Edans => Dabcyl-KTSAVLQ + SGFRKME-Edans; inhibited by Dibenzyl ([(2S,3R,4R,5S)-3,4-dihydroxy-1,6-diphenyl-2,5-hexanediyl]bis{imino[(2S)-3-methyl-1-oxo-1,2-butanediyl]})biscarbamate
  - Dabcyl-KTSAVLQSGFRKME-Edans + H2O => SGFRKME-Edans + Dabcyl-KTSAVLQ; inhibited by Benzyl N-[2-[[(2S)-1-[[(2S,3R,4R,5S)-3,4-dihydroxy-5-[[(2S)-3-methyl-2-[[2-(phenylmethoxycarbonylamino)acetyl]amino]butanoyl]amino]-1,6-diphenylhexan-2-yl]amino]-3-methyl-1-oxobutan-2-yl]amino]-2-oxoethyl]carbamate
  - H2O + Dabcyl-KTSAVLQSGFRKME-Edans => Dabcyl-KTSAVLQ + SGFRKME-Edans; inhibited by Benzyl [(5S,8S,11S,12R,13R,14S,17S,20S)-11,14-dibenzyl-12,13-dihydroxy-8,17-bis[(1R)-1-hydroxyethyl]-21-methyl-3,6,9,16,19-pentaoxo-1-phenyl-5-(propan-2-yl)-2-oxa-4,7,10,15,18-pentaazadocosan-20-yl]carbamate
  - H2O + Dabcyl-KTSAVLQSGFRKME-Edans => Dabcyl-KTSAVLQ + SGFRKME-Edans; inhibited by Dibenzyl ((2S,5S,8S,9R,10R,11S,14S,17S)-8,11-dibenzyl-9,10-dihydroxy-5,14-bis((R)-1-hydroxyethyl)-3,6,13,16-tetraoxo-1,18-diphenyl-4,7,12,15-tetraazaoctadecane-2,17-diyl)dicarbamate
  - H2O + Dabcyl-KTSAVLQSGFRKME-Edans => SGFRKME-Edans + Dabcyl-KTSAVLQ; inhibited by Dibenzyl ((2S,5S,8S,9R,10R,11S,14S,17S)-5,8,11,14-tetrabenzyl-9,10-dihydroxy-3,6,13,16-tetraoxo-4,7,12,15-tetraazaoctadecane-2,17-diyl)dicarbamate
  - H2O + Dabcyl-KTSAVLQSGFRKME-Edans => SGFRKME-Edans + Dabcyl-KTSAVLQ; inhibited by Dibenzyl ((2S,5S,8S,9R,10R,11S,14S,17S)-8,11-dibenzyl-5,14-di((S)-sec-butyl)-9,10-dihydroxy-3,6,13,16-tetraoxo-4,7,12,15-tetraazaoctadecane-2,17-diyl)dicarbamate
SARS coronavirus: SARS coronavirus main proteinase (EC 3.4.22.69), rep (P0C6X7), 1a (P0C6U8), rep (P0C6X7), 1a (P0C6U8). Source: Long-range cooperative interactions modulate dimerization in SARS 3CLpro (PMID 17154528).
  - H2O + Dabcyl-KTSAVLQSGFRKME-Edans => SGFRKME-Edans + Dabcyl-KTSAVLQ; rate law Michaelis-Menten; recombinant; pH 7.4, 25 °C; concentration(Dabcyl-KTSAVLQSGFRKME-Edans) 1e-06 to 6e-05 M, kcat 0.643 ± 0.051 s^-1, Km(Dabcyl-KTSAVLQSGFRKME-Edans) 5.642e-05 ± 9.18e-06 M, concentration(unknown compound) 1e-06 M, kcat/Km(Dabcyl-KTSAVLQSGFRKME-Edans) 1.14e+04 M^-1 s^-1
SARS coronavirus: SARS coronavirus main proteinase (EC 3.4.22.69), rep (P0C6X7), 1a (P0C6U8), rep (P0C6X7), 1a (P0C6U8). Source: Steady-state and pre-steady-state kinetic evaluation of severe acute respiratory syndrome coronavirus (SARS-CoV) 3CLpro cysteine protease: development of an ion-pair model for catalysis (PMID 18237196).
  - Dabcyl-KTSAVLQSGFRKME-Edans + H2O => Dabcyl-KTSAVLQ + SGFRKME-Edans
  - H2O + Dabcyl-KTSAVLQSGFRKME-Edans => Dabcyl-KTSAVLQ + SGFRKME-Edans; recombinant; pH 7, 22 °C; kcat/Km(Dabcyl-KTSAVLQSGFRKME-Edans) 3.4e+04 ± 7000 M^-1 s^-1, kcat 1.5 ± 0.2 s^-1, Km(Dabcyl-KTSAVLQSGFRKME-Edans) 4.5e-05 ± 5e-06 M, concentration(unknown compound) 2.5e-08 M